(3R)-hydroxy-(15Z)-tetracosenoyl-CoA (cpd40713) in ModelSEED biochemistry

formula C45H76N7O18P3S, charge -4; SMILES CCCCCCCC/C=C\CCCCCCCCCCC[C@@H](O)CC(=O)SCCNC(=O)CCNC(=O)[C@H](O)C(C)(C)COP(=O)([O-])OP(=O)([O-])OC[C@H]1O[C@@H](n2cnc3c(N)ncnc32)[C@H](O)[C@@H]1OP(=O)([O-])[O-]; InChIKey SOQFCYAWKYIIHN-DQUKXGFZSA-J

Synonyms: (3R,15Z)-3-hydroxytetracos-15-enoyl-CoA; (3R,15Z)-3-hydroxytetracosenoyl-coenzyme A(4-); (R)-3-OH-C24:1(omega-9)-CoA(4-); (R)-3-hydroxy-(15Z)-tetracosenoyl-CoA(4-); (R)-3-hydroxy-(15Z)-tetracosenoyl-coenzyme A(4-); 3'-phosphonatoadenosine 5'-{3-[(3R)-3-hydroxy-4-({3-[(2-{[(3R,15Z)-3-hydroxytetracos-15-enoyl]sulfanyl}ethyl)amino]-3-oxopropyl}amino)-2,2-dimethyl-4-oxobutyl] diphosphate}

MetaCyc CPD-22040; ChEBI 76392

Formed in:
- NADPH + H+ + (15Z)-3-oxotetracosenoyl-CoA <=> NADP + (3R)-hydroxy-(15Z)-tetracosenoyl-CoA (rxn50957)
Consumed in:
- (3R)-hydroxy-(15Z)-tetracosenoyl-CoA <=> H2O + (2E,15Z)-tetracosadienoyl-CoA (rxn50958)